Organism: Homo sapiens
Source: miRTarBase
Content: experimentally tested microRNA to target interactions; genes are those of the organism named

Repressed targets with strong evidence (9):
- NOTCH2 (notch receptor 2): Luciferase reporter assay, qRT-PCR, Western blotting (site GGCCGAAGCCAAGUGCCACCCCA); PMID 32494206
- FBXO32 (F-box protein 32): Luciferase reporter assay, Microarray, qRT-PCR; PMID 23796562
- BRD4 (bromodomain containing 4): Luciferase reporter assay, Western blotting, qRT-PCR (site ACGUCCCGCCACCCACCACCCCU); Luciferase reporter assay, Western blotting, qRT-PCR; PMID 31621555, 32002032
- NOTCH1 (notch receptor 1): Luciferase reporter assay, qRT-PCR, Western blotting (site GGGGCUGCCCUUGGGCCACCCCU); PMID 32494206
- NAA10 (N-alpha-acetyltransferase 10, NatA catalytic subunit): Luciferase reporter assay, qRT-PCR, Western blot (site GCCCCAUCCCCUCCUCACCCCAC, GCCCCAUCCCCUCCUCGCACAAC); PMID 26646451
- TFAP4 (transcription factor AP-4): Luciferase reporter assay, Western blotting, qRT-PCR (site CTAGAATTCGCCA); PMID 31552102
- CDC42 (cell division cycle 42): Immunohistochemistry, Luciferase reporter assay, Western blot (site cctctgcgtctttttactcaggtggtta); PMID 21149267
- CD44 (CD44 molecule (IN blood group)): Immunohistochemistry, Luciferase reporter assay, Western blot (site CCTGAGTTCCCACTCAGACCCACTCAG); PMID 21149267
- BCL2L1 (BCL2 like 1): Luciferase reporter assay, Microarray, qRT-PCR, Western blot; PMID 26485640

Tested and not found to be a functional target (1):
- TP53 (tumor protein p53): qRT-PCR; PMID 20542001

Weak evidence from HITS-CLIP, PMID 19536157 (4):
- ELN (elastin)
- FXN (frataxin)
- NKIRAS2 (NFKB inhibitor interacting Ras like 2)
- SLFN12 (schlafen family member 12)

Weak evidence from HITS-CLIP, PMID 23313552 (4):
ATXN2, OTUD5, NPR1, APOL6

Weak evidence from HITS-CLIP, PMID 23824327 (6):
CACUL1, CRLF1, KRT74, LRTOMT, PPARA, RIF1

Weak evidence from HITS-CLIP, PMID 24906430 (2):
GLI2 MAPK10

Weak evidence from HITS-CLIP, PMID 27418678 (2):
- MAF (MAF bZIP transcription factor)
- PRKAR2A (protein kinase cAMP-dependent type II regulatory subunit alpha)

Weak evidence from HITS-CLIP, PMID 28735896 (1):
- SLC66A2 (solute carrier family 66 member 2)

Weak evidence from PAR-CLIP, PMID 20371350 (6):
- ANKRD13B (ankyrin repeat domain 13B)
- ARPC3 (actin related protein 2/3 complex subunit 3)
- PTPRF (protein tyrosine phosphatase receptor type F)
- TOB2 (transducer of ERBB2, 2)
- YKT6 (YKT6 vesicular SNARE protein)
- ZBTB7A (zinc finger and BTB domain containing 7A)

Weak evidence from PAR-CLIP, PMID 21572407 (2):
- ADM (adrenomedullin)
- MARCHF9 (membrane associated ring-CH-type finger 9)

Weak evidence from PAR-CLIP, PMID 22012620 (1):
- CCSAP (centriole, cilia and spindle associated protein)

Weak evidence from PAR-CLIP, PMID 23446348 (10):
CECR2 DNAJC8 GLRX H2AC21 H3-4 LEAP2 PPP1R9B SETBP1 TPM3 ZNF321P

Weak evidence from PAR-CLIP, PMID 23592263 (76):
- BMP2 (bone morphogenetic protein 2)
- TRIM28 (tripartite motif containing 28)
- PNMA8B (PNMA family member 8B)
- ASB6 (ankyrin repeat and SOCS box containing 6)
- RTN4R (reticulon 4 receptor)
- ZC3H12B (zinc finger CCCH-type containing 12B)
- RHOXF2B (Rhox homeobox family member 2B)
- PPP6R1 (protein phosphatase 6 regulatory subunit 1)
- SRSF1 (serine and arginine rich splicing factor 1)
- FOXRED2 (FAD dependent oxidoreductase domain containing 2)
- FTSJ3 (FtsJ RNA 2'-O-methyltransferase 3)
- UQCRH (ubiquinol-cytochrome c reductase hinge protein)
- UCK1 (uridine-cytidine kinase 1)
- CABP4 (calcium binding protein 4)
- CCDC6 (coiled-coil domain containing 6)
- ARMH3 (armadillo like helical domain containing 3)
- SF3B3 (splicing factor 3b subunit 3)
- PHYKPL (5-phosphohydroxy-L-lysine phospho-lyase)
- CYP11A1 (cytochrome P450 family 11 subfamily A member 1)
- NAA50 (N-alpha-acetyltransferase 50, NatE catalytic subunit)
- TMBIM6 (transmembrane BAX inhibitor motif containing 6)
- APEX1 (apurinic/apyrimidinic endodeoxyribonuclease 1)
- AP2M1 (adaptor related protein complex 2 subunit mu 1)
- KLHDC8A (kelch domain containing 8A)
- CDH6 (cadherin 6)
- UBTF (upstream binding transcription factor)
- RCE1 (Ras converting CAAX endopeptidase 1)
- HDGF (heparin binding growth factor)
- PACSIN1 (protein kinase C and casein kinase substrate in neurons 1)
- MUC17 (mucin 17, cell surface associated)
- RREB1 (ras responsive element binding protein 1)
- CAPN15 (calpain 15)
- VSIR (V-set immunoregulatory receptor)
- PRRC2B (proline rich coiled-coil 2B)
- SPATA6 (spermatogenesis associated 6)
- EPN1 (epsin 1)
- NKX2-2 (NK2 homeobox 2)
- COX10 (cytochrome c oxidase assembly factor heme A:farnesyltransferase COX10)
- TMEM43 (transmembrane protein 43)
- TMED10 (transmembrane p24 trafficking protein 10)
- RAB15 (RAB15, member RAS oncogene family)
- SEC22C (SEC22 homolog C, vesicle trafficking protein)
- MDM4 (MDM4 regulator of p53)
- MID1IP1 (MID1 interacting protein 1)
- DDX39B (DExD-box helicase 39B)
- TIMCC (TIM double twin CX3C motif chaperone)
- B3GALNT2 (beta-1,3-N-acetylgalactosaminyltransferase 2)
- LY6E (lymphocyte antigen 6 family member E)
- SEPTIN8 (septin 8)
- C19orf53 (chromosome 19 open reading frame 53)
- DLGAP3 (DLG associated protein 3)
- CSTF2 (cleavage stimulation factor subunit 2)
- DDA1 (DET1 and DDB1 associated 1)
- KIAA1614 (KIAA1614)
- PNPLA6 (patatin like domain 6, lysophospholipase)
- CTDNEP1 (CTD nuclear envelope phosphatase 1)
- SAA1 (serum amyloid A1)
- SESTD1 (SEC14 and spectrin domain containing 1)
- MFRP (membrane frizzled-related protein)
- NGFR (nerve growth factor receptor)
- STMN3 (stathmin 3)
- MAX (MYC associated transcriptional regulator X)
- TRIM44 (TRIM family member 44)
- CALR (calreticulin)
- YIPF2 (Yip1 domain family member 2)
- ONECUT3 (one cut homeobox 3)
- SETD1B (SET domain containing 1B, histone lysine methyltransferase)
- IP6K1 (inositol hexakisphosphate kinase 1)
- PPM1F (protein phosphatase, Mg2+/Mn2+ dependent 1F)
- CYP2B6 (cytochrome P450 family 2 subfamily B member 6)
- CYP2W1 (cytochrome P450 family 2 subfamily W member 1)
- KLF16 (KLF transcription factor 16)
- TXLNA (taxilin alpha)
- DCX (doublecortin)
- KCNK3 (potassium two pore domain channel subfamily K member 3)
- NACC1 (nucleus accumbens associated 1)

Weak evidence from PAR-CLIP, PMID 24398324 (6):
- ZNF385A (zinc finger protein 385A)
- NCOA3 (nuclear receptor coactivator 3)
- PLCG2 (phospholipase C gamma 2)
- USH1G (USH1 protein network component sans)
- PCGF3 (polycomb group ring finger 3)
- ANKRD45 (ankyrin repeat domain 45)

Weak evidence from PAR-CLIP, PMID 26701625 (58):
PLEC, MPP2, LIMK1, SELENON, PKM, HOXA7, C22orf39, ZMIZ2, CBX6, CHERP, GINS3, ARL2, CD276, TCF3, MAFG, ARL4C, PLD3, ATG9A, RPS6KA4, SPRY4, DAB2IP, UNC5B, RAB1B, ESS2, POLL,
PABPN1, MTSS2, E2F4, MYH14, ARHGDIA, GIGYF1, HOXB6, R3HDM4, GLIS2, FKBP8, CNBP, FBXL18, MAPKAPK2, REXO1, TOR2A, MLX, LMNB2, LARP1, RBM28, SPSB1, ZBTB46, CCND1, TMEM138, PLEKHM1, CTXN1,
FBRS, SCAMP4, GET3, SECISBP2L, FBXL19, OGDH, MLLT1, GDI1

Weak evidence from PAR-CLIP, PMID 27292025 (10):
- PPIA (peptidylprolyl isomerase A)
- RHOB (ras homolog family member B)
- ANKFY1 (ankyrin repeat and FYVE domain containing 1)
- NDUFB11 (NADH:ubiquinone oxidoreductase subunit B11)
- MDK (midkine)
- TESPA1 (thymocyte expressed, positive selection associated 1)
- SPCS3 (signal peptidase complex subunit 3)
- RAB5C (RAB5C, member RAS oncogene family)
- SGSM2 (small G protein signaling modulator 2)
- TLN1 (talin 1)

microRNA: hsa-miR-608
